Chlorambucil
Rattus, Comparative Toxicogenomics Database, MeSH D002699

Chlorambucil results in increased expression of mRNA:
- GSTA2 (PMID 7680202)

Interactions in context:
- Chlorambucil results in increased expression of and results in increased activity of GSTA2 protein (PMID 7680202)
- GSTA2 protein results in decreased susceptibility to Chlorambucil (PMID 7680202)
